COL7A1: pathway-derived functional interactions
Reactome functional interaction network. Organism: Homo sapiens.

COL7A1 is acted on by [catalysis] BMP1, CRTAP, CSNK1D, P3H1, PPIB, TLL1, TLL2.
COL7A1 is acted on by [expression control] SMAD3, SMAD4, SP1.
COL7A1 is functionally linked, without direction, to [same complex, same reaction] TRAPPC2B.
COL7A1 is functionally linked, without direction, to [same complex, shared input] GOLGA2, GORASP1, ITGA2, ITGB1, MIA2, MIA3, PREB, RAB1A, SAR1B, SEC13, SEC16A, SEC16B, SEC22B, SEC23A, SEC23IP, SEC24A, SEC24B, SEC24C, SEC24D, SEC31A, SERPINH1, TFG, TRAPPC1, TRAPPC10, TRAPPC2L, TRAPPC3, TRAPPC4, TRAPPC5, TRAPPC6A, TRAPPC6B, TRAPPC9, USO1.
COL7A1 is functionally linked, without direction, to [shared input] BET1, GOSR2, SCFD1, STX5.